Malate dehydrogenase (mdh, b3236, UniProt P61889)

Organism: Escherichia coli K-12 MG1655
EC: 1.1.1.37
General function: Involved in oxidoreductase activity, acting on the CH-OH group of donors, NAD or NADP as acceptor
Specific function: Catalyzes the reversible oxidation of malate to oxaloacetate

Reactions
L-Malic acid + NAD => Oxalacetic acid + NADH (PMID 22102590)
L-Malic acid + NAD => Oxalacetic acid + NADH + Hydrogen ion

Metabolites
3-Sulfopyruvic acid; Hydrogen ion; L-Malic acid; NAD; NADH; Oxalacetic acid

Gene Ontology
Function: binding; catalytic activity; L-malate dehydrogenase activity; malate dehydrogenase activity; oxidoreductase activity; oxidoreductase activity, acting on CH-OH group of donors; oxidoreductase activity, acting on the CH-OH group of donors, NAD or NADP as acceptor
Process: carbohydrate metabolic process; carboxylic acid metabolic process; cellular carbohydrate metabolic process; cellular metabolic process; dicarboxylic acid metabolic process; malate metabolic process; metabolic process; organic acid metabolic process; oxidation reduction; oxoacid metabolic process; primary metabolic process

References
PMID 11389141, PMID 9278503, PMID 8108402, PMID 9190829, PMID 7028159, PMID 8331658, PMID 1507230, PMID 16738553, PMID 8506346, PMID 9298646, PMID 3299262, PMID 8670822, PMID 9199437, PMID 11214793, PMID 2993232, PMID 3322223, PMID 9600841